# ZHX2 (zinc fingers and homeoboxes 2)

Organism: Homo sapiens
Source: TRRUST v2
Content: regulatory links found by sentence-based text mining and checked by hand

Repressed targets (3):
- CCNA2 (cyclin A2): PMID 22406477
- AFP (alpha fetoprotein): PMID 23837980
- CCNE1 (cyclin E1): PMID 22406477

Targets, direction not stated (1):
- HNF1A (HNF1 homeobox A): PMID 18194454
